DUMP biosynthesis in Chloroflexus aurantiacus (strain ATCC 29364 / DSM 637 / Y-400-fl)

Class: Pyrimidine metabolism

Sub-pathway: dUMP from dCTP (dUTP route)
Step 1 of 2: dCTP deaminase, gene dcd (Chy400_1081), UniProt B9LAF7, EC 3.5.4.13
  dCTP + H2O + H(+) = dUTP + NH4(+) [RHEA:22680]
  Function: Catalyzes the deamination of dCTP to dUTP.
  Evidence for the pathway: by sequence model
